JAR1 (Jasmonoyl--L-amino acid synthetase JAR1, Q9SKE2), Arabidopsis thaliana
============================================================

Lipid metabolism enzyme curated in SwissLipids (SLP:000001772). Curated reactions: 1.

1. 1 L-isoleucine + 1 ( )-7-isojasmonate + 1 ATP => 1 diphosphate + 1 AMP + 1 H+ + 1 L-isoleucine-( )-7-isojasmonate (RHEA:54813)